Reaction: desmethyl-dehydro-dechlorogriseofulvin + an oxidized flavin + 2 H2O = griseophenone C + a reduced flavin + O2
Not balanced or not checked.
Compounds:
- desmethyl-dehydro-dechlorogriseofulvin (MNXM148213; metacycM:CPD-17799), C16H14O6, charge 0, SMILES COC1=CC2=C(C(=O)[C@]3(O2)C(C)=CC(=O)C=C3OC)C(O)=C1
- an oxidized flavin (MNXM729100; chebi:60531), C12H8N4O2*, charge -1, SMILES [*]N1C2=CC(C)=C(C)C=C2N=C2C(=O)[N-]C(=O)N=C21
- H2O (WATER; mnx:WATER), H2O, charge 0, SMILES [H]O[H]
- griseophenone C (MNXM55681; chebi:193065), C16H15O6, charge -1, SMILES COC1=CC(O)=C(C(=O)C2=C(C)C=C(O)C=C2OC)C([O-])=C1
- a reduced flavin (MNXM728238; chebi:62787), C12H11N4O2*, charge 0, SMILES [*]N1C2=CC(C)=C(C)C=C2NC2=C1NC(=O)NC2=O
- O2 (MNXM735438; chebi:15379), O2, charge 0, SMILES O=O

The same reaction in each source database:
- MetaCyc: griseophenone C + a reduced [NADPH-hemoprotein reductase] + dioxygen => desmethyl-dehydro-dechlorogriseofulvin + an oxidized [NADPH-hemoprotein reductase] + 2 H2O

Names: desmethyl-dehydro-dechlorogriseofulvin synthase
EC numbers: 1.14.19
Source identifiers: MetaCyc RXN-16544
MetaNetX MNXR191635
